Interferon beta precursor (gene IFNB1, UniProt P01574, HMDBP02832, locus 9p21); also called Fibroblast interferon, IFN-beta

Organism: Homo sapiens
Type: enzyme
Location: Secreted
Specific function: Has antiviral, antibacterial and anticancer activities
Domains: Interferon (PF00143)

Associated metabolites
D-Mannose (PMID 17139284, 17016423)

Gene Ontology
Component: extracellular region
Function: hematopoietin/interferon-class (d200-domain) cytokine receptor binding; cytokine activity; receptor binding; signal transducer activity
Process: response to stimulus; response to biotic stimulus; defense response

References
PMID 6164984, PMID 6157601, PMID 6157094, PMID 6159580, PMID 6159584, PMID 2414376, PMID 6159597, PMID 6162107, PMID 6171735, PMID 9342320